Pathway figure: ABA Signaling Pathway
Paper: Abscisic acid transcriptomic signaling varies with grapevine organ. Supakan Rattanakon, et al. BMC Plant Biol. 2016;16:72. PMC4802729, F3
Possible Homo sapiens genes, matched automatically to the figure's text: ABI1, ABI3

Caption: ABA Signaling Pathway. The profiles of the log2 ratio (ABA/Control) of the transcript abundance of the genes (probe sets) matched to each enzyme in the ABA signaling pathway are shown as heat maps in the boxes. Boxes from left to right are berries (B), shoot tips (S), leaves (L), roots (R), and cell cultures (C), respectively. All abbreviations are: PYR/PYL/RCAR: pyrabactin resistance/PYR-like/regulatory components of ABA receptor, PP2C: protein phosphatase 2C, SnRK2: sucrose non-fermenting 1-related protein kinase 2, AREB/ABF: ABA-responsive element binding protein/ABRE binding factor, ABRE: ABA-responsive element. All current V1 IDs for a-m found in Additional file are: a = EnsemblPlants:VIT_08s0058g00470, b = EnsemblPlants:VIT_13s0067g01940, c = EnsemblPlants:VIT_04s0008g00890, d = EnsemblPlants:VIT_11s0016g03180, e = EnsemblPlants:VIT_16s0050g02570, f = EnsemblPlants:VIT_06s0004g06840, g = EnsemblPlants:VIT_16s0050g02680, h = EnsemblPlants:VIT_00s0179g00140, i = EnsemblPlants:VIT_13s0019g02200, j = EnsemblPlants:VIT_06s0004g05460, k = EnsemblPlants:VIT_07s0197g00080, l = EnsemblPlants:VIT_03s0063g01080, m = EnsemblPlants:VIT_18s0001g10450, n = EnsemblPlants:VIT_07s0005g05400. * indicate the significant genes from the Tukey Post-Hoc test (p ≤ 0.05)
